Reaction: 8 PMF (MNXM01) [side 1] + O2 (MNXM735438) [side 1] + 2 a menaquinol (MNXM736185) [side 1] = 8 PMF (MNXM01) [side 2] + 2 a menaquinone (MNXM732747) [side 1] + 2 H2O (WATER) [side 1]
Not balanced or not checked. Transport between compartments.

The same reaction in each source database:
- MetaCyc: 8 H+ [inside] + dioxygen [inside] + 2 a menaquinol [inside] => 2 H2O [inside] + 2 a menaquinone [inside] + 8 H+ [outside]
- ModelSEED: O2 [inside] + 8 H+ [inside] + 2 Menaquinols [inside] = 2 H2O [inside] + 8 H+ [outside] + 2 Menaquinones [inside]

Names: menaquinol oxidase (H(+)-transporting)
EC numbers: 7.1.1.5 (menaquinol oxidase (H(+)-transporting)); 7.1.1.e
Source identifiers: MetaCyc RXN-12164, ModelSEED rxn45859
MetaNetX MNXR143832
